Left side:
- UDP-N-acetyl-alpha-D-glucosamine [UDP-N-acetyl-α-D-glucosamine(2−)]: CHEBI:57705; formula C17H25N3O17P2, charge -2; SMILES CC(=O)N[C@H]1[C@@H](OP(=O)([O-])OP(=O)([O-])OC[C@H]2O[C@@H](n3ccc(=O)[nH]c3=O)[C@H](O)[C@@H]2O)O[C@H](CO)[C@@H](O)[C@@H]1O
- H2O [water]: CHEBI:15377; formula H2O, charge 0; SMILES O
Right side:
- N-acetyl-alpha-D-glucosamine 1-phosphate [N-acetyl-α-D-glucosamine 1-phosphate(2−)]: CHEBI:57776; formula C8H14NO9P, charge -2; SMILES CC(=O)N[C@H]1[C@@H](OP(=O)([O-])[O-])O[C@H](CO)[C@@H](O)[C@@H]1O
- UMP [uridine 5'-monophosphate(2−)]: CHEBI:57865; formula C9H11N2O9P, charge -2; SMILES O=c1ccn([C@@H]2O[C@H](COP(=O)([O-])[O-])[C@@H](O)[C@H]2O)c(=O)[nH]1
- 2 x H(+) [hydron]: CHEBI:15378; formula H, charge 1; SMILES [H+]
Reaction SMILES (left to right): CC(=O)N[C@H]1[C@@H](OP(=O)([O-])OP(=O)([O-])OC[C@H]2O[C@@H](N3C=CC(=O)NC3=O)[C@H](O)[C@@H]2O)O[C@H](CO)[C@@H](O)[C@@H]1O.[H]O[H]>>CC(=O)N[C@H]1[C@@H](OP(=O)([O-])[O-])O[C@H](CO)[C@@H](O)[C@@H]1O.O=C1C=CN([C@@H]2O[C@H](COP(=O)([O-])[O-])[C@@H](O)[C@H]2O)C(=O)N1.[H+].[H+]
Status: approved, chemically balanced.

Enzymes curated in Swiss-Prot (5 proteins, 5 organisms):
- Mus musculus (Mouse): Enpp3, Ectonucleotide pyrophosphatase/phosphodiesterase family member 3 (Q6DYE8; physiological direction left-to-right; experimental; PMID:23960081)
- Bos taurus (Bovine): ENPP3, Ectonucleotide pyrophosphatase/phosphodiesterase family member 3 (P15396; physiological direction left-to-right; by similarity)
- Homo sapiens (Human): ENPP3, Ectonucleotide pyrophosphatase/phosphodiesterase family member 3 (O14638; physiological direction left-to-right; by similarity)
- Pongo abelii (Sumatran orangutan) (Pongo pygmaeus abelii): ENPP3, Ectonucleotide pyrophosphatase/phosphodiesterase family member 3 (Q5R5M5; physiological direction left-to-right; by similarity)
- Rattus norvegicus (Rat): Enpp3, Ectonucleotide pyrophosphatase/phosphodiesterase family member 3 (P97675; physiological direction left-to-right; by similarity)

Literature: PMID:5337593

These participants make up RHEA:29547: UDP-N-acetyl-alpha-D-glucosamine + H2O = N-acetyl-alpha-D-glucosamine 1-phosphate + UMP + 2 H(+)
